Organism: Homo sapiens

Steps:

Step 1: PTGS2 dimer oxidises DPAn-3 to 13(R)-HDPAn-3
Incubation of ω-3 docosapentaenoic acid (DPAn-3) with human recombinant cyclooxygenase 2 (PTGS2 dimer, COX2) in vascular endothelial cells produces 13(R)-hydroxy-docasapentaenoic acid (13(R)-HDPAn-3), the precursor of 13(R)-resolvins and the electrophilic 13-oxo-DPAn-3 (Dalli et al. 2015, Primdahl et al. 2016).
DPAn-3 + O2 + AH2 -> A + 13(R)-HDPAn-3 + H2O
Compartment: cytosol
Catalysed by: PTGS2 dimer [endoplasmic reticulum membrane], oxidoreductase activity, acting on single donors with incorporation of molecular oxygen, incorporation of two atoms of oxygen (EC 1.13.11)
Where:
  DPAn-3 = (7Z,10Z,13Z,16Z,19Z)-docosapentaenoate
  AH2 = hydrogen donor
  A = hydrogen acceptor
  13(R)-HDPAn-3 = (7Z,10Z,13R,14E,16Z,19Z)-13-hydroxydocosapentaenoate
  PTGS2 dimer = complex of heme b, 2 PTGS2
Evidence (PubMed): 27704804, 26236990
Leads on, in another pathway, to: Dehydrogenase dehydrogenates 13(R)-HDPAn-3 to 13-oxo-DPAn-3; 13(R)-HDPAn-3 translocates from endothelial cell to neutrophil

Genes (sub-pathways included) (4): ALOX12, ALOX15, ALOX5, PTGS2

These steps make up the pathway: Biosynthesis of DPAn-3 SPMs
Reactome R-HSA-9025094; GO: lipoxygenase pathway (GO:0019372)

Parent pathway: Biosynthesis of DPA-derived SPMs
Child pathways:
- Biosynthesis of DPAn-3-derived maresins
- Biosynthesis of DPAn-3-derived protectins and resolvins
- Biosynthesis of DPAn-3-derived 13-series resolvins

The polyunsaturated fatty acid (PUFA) ω-3 cis-7,10,13,16,19-docosapentaenoic acid (DPAn-3) is an intermediate in the biosynthesis of docosahexaenoic acid (DHA) from eicosapentaenoic acid (EPA) and is also a precursor for the production of novel bioactive mediators. The proposed biosynthesis of specialised proresolving mediators (SPMs) derived from DPAn-3 is described here (Dalli et al. 2013, Hansen et al. 2017, Vik et al. 2017). The products of the ω-3 isomer were characterised based on DHA (docosahexaenoic acid) derived resolvins, protectins and maresins (Serhan et al. 2002, Bannenberg & Serhan 2010). The same biosynthetic route as DHA-derived SPMs is probably how DPAn-3 products are also formed (Dalli et al. 2013).
Evidence (PubMed): 20708099, 12391014, 28602942, 28408222, 23736886